# Albinism
Organism: Homo sapiens
Source: UniProt keyword, keyword

Members (21):
- AP3B1, AP3D1, BLOC1S3, BLOC1S5, BLOC1S6, DCT, DTNBP1, EDNRB, GPR143, HPS1, HPS3, HPS4, HPS5, HPS6, LRMDA, MITF, OCA2, SLC24A5, SLC45A2, TYR, TYRP1